MNXR166286: reaction in the MetaNetX namespace

Reaction: a uridine in tRNA (MNXM1090632) + NADPH (MNXM738702) = a 5,6-dihydrouridine in tRNA (MNXM1090776) + NADP(+) (MNXM5)
Not balanced or not checked.

The same reaction in each source database:
- Rhea 23624: a 5,6-dihydrouridine in tRNA + NADP(+) = a uridine in tRNA + NADPH + H(+)
